Metastatic progression in the bone
Bone as a Preferential Site for Metastasis. Miranda E Sowder, et al. JBMR Plus. 2019 Mar;3(3):e10126. PMC6419612, F1

Metastatic progression in the bone. (A) Tumor‐derived factors promote the formation of a premetastatic niche in the bone prior to tumor cell dissemination. Factors such as lysyl oxidase (LOX) and C‐C motif chemokine ligand 2 (CCL2) disrupt normal bone homeostasis thereby favoring tumor cell colonization. (B) Disseminated tumor cells (DTCs) enter the circulation and can eventually home to the bone via microenvironmental signals including CXCL12:CXCR4 and E‐selectin. (C) Following extravasation, interaction with resident bone cells and signaling molecules such as leukemia inhibitory factor receptor (LIFR), p38, and thrombospondin‐1 (TSP1) maintain tumor cells in a dormant state. (D) Emergence of DTCs from dormancy results in the outgrowth into overt metastases. Tumor cell proliferation and osteolytic bone destruction is mediated by parathyroid hormone‐related protein (PTHrP), receptor activator of NFκB ligand (RANKL), and vascular cell adhesion molecule‐1 (VCAM‐1). The growth of neovasculature within the metastasis produces transforming growth factor beta 1 (TGFβ1) and periostin to further promote the proliferation of metastatic tumor cells. CAF = cancer‐associated fibroblast; CXCL12 = CXC Chemokine Ligand 12; LOX = lysyl oxidase; CCL2 = C‐C Motif Chemokine Ligand; IL‐6 = Interleukin‐6; DKK1 = Dickkopf WNT Signaling Pathway Inhibitor 1; CXCR4 = CXC Motif Chemokine Receptor 4; CX3CL = CX3C motif Chemokine Ligand; CX3CR = CX3C Motif Chemokine Receptor; TSP1 = Thrombospondin‐1; LIFR = Leukemia Inhibitory Factor Receptor; STAT3 = Signal transducer and activator of transcription 3; MSK1 = Ribosomal Protein S6 Kinase A5; NR2F1= Nuclear Receptor Subfamily 2 Group F Member 1; TAM receptors = TYRO3 Protein Tyrosine Kinase, AXL Receptor Tyrosine Kinase, MER Proto‐Oncogene Tyrosine Kinase; p38 = Mitogen Activated Protein Kinase 14; ERK = Extracellular‐signal Regulated Kinase; BMP = Bone Morphogenetic Protein; TGFb = Transforming Growth Factor Beta; GAS6 = Growth Arrest Specific 6; CDH1 = E‐cadherin; CDH2 = N‐cadherin; PTHrP = Parathyroid Hormone related Protein; PTHR1= Parathyroid Hormone Receptor 1; RANK = TNF Superfamily Member 11; VCAM1 = Vascular Cell Adhesion Molecule 1.

Automatic matches of the figure's words to Homo sapiens gene names (unchecked): CXCL12, TAM, DKK1, LOX
